FMN regulon
Eubacterium rectale ATCC 33656, RegPrecise 3

Biological process: Riboflavin biosynthesis
Effector: Flavin mononucleotide
Regulator family: RF00050
Regulog: FMN - Clostridia-3
Regulator type: RNA regulatory element
Size: 5 genes in 2 operons
Method: comparative genomics reconstruction; positions are relative to the first gene's start codon

Regulated operons:
Operon ribD-ribE-ribBA-ribH
  Element: AATTATTCTTCAGGG... at -345 (score 107.5)
  ribD (EUBREC_3132): Diaminohydroxyphosphoribosylaminopyrimidine deaminase (EC 3.5.4.26) / 5-amino-6-(5-phosphoribosylamino)uracil reductase (EC 1.1.1.193)
  ribE (EUBREC_3131): Riboflavin synthase alpha chain (EC 2.5.1.9)
  ribBA (EUBREC_3130): 3,4-dihydroxy-2-butanone 4-phosphate synthase / GTP cyclohydrolase II (EC 3.5.4.25)
  ribH (EUBREC_3129): 6,7-dimethyl-8-ribityllumazine synthase (EC 2.5.1.9)
Operon ribU
  Element: GAATTCTTCAGGGCA... at -244 (score 110.3)
  ribU (EUBREC_0834): Substrate-specific component RibU of riboflavin ECF transporter
